ModelSEED biochemistry: EC 3.6.3 (part 6 of 11)

925 reactions.

H2O [inside] + ATP [inside] + Cellohexaose [outside] => ADP [inside] + Phosphate [inside] + H+ [inside] + Cellohexaose [inside]
  ATP phosphohydrolase (disaccharide-importing), rxn18513; EC 3.6.3.18; dG'0 -6.3 +/- 0.1 kcal/mol (eQuilibrator); MetaCyc 3.6.3.18-RXN; also called oligosaccharide-transporting ATPase
H2O [inside] + ATP [inside] + (1,3)-beta-xylobiose [outside] => ADP [inside] + Phosphate [inside] + H+ [inside] + (1,3)-beta-xylobiose [inside]
  ATP phosphohydrolase (disaccharide-importing), rxn18514; EC 3.6.3.18; dG'0 -6.3 +/- 0.1 kcal/mol (eQuilibrator); MetaCyc 3.6.3.18-RXN; also called oligosaccharide-transporting ATPase
H2O [inside] + ATP [inside] + (1,3)-beta-xylotriose [outside] => ADP [inside] + Phosphate [inside] + H+ [inside] + (1,3)-beta-xylotriose [inside]
  ATP phosphohydrolase (disaccharide-importing), rxn18515; EC 3.6.3.18; dG'0 -6.3 +/- 0.1 kcal/mol (eQuilibrator); MetaCyc 3.6.3.18-RXN; also called oligosaccharide-transporting ATPase
H2O [inside] + ATP [inside] + (1,3)-beta-xylotetraose [outside] => ADP [inside] + Phosphate [inside] + H+ [inside] + (1,3)-beta-xylotetraose [inside]
  ATP phosphohydrolase (disaccharide-importing), rxn18516; EC 3.6.3.18; dG'0 -6.3 +/- 0.1 kcal/mol (eQuilibrator); MetaCyc 3.6.3.18-RXN; also called oligosaccharide-transporting ATPase
H2O [inside] + ATP [inside] + L-arabinobiose [outside] => ADP [inside] + Phosphate [inside] + H+ [inside] + L-arabinobiose [inside]
  ATP phosphohydrolase (disaccharide-importing), rxn18517; EC 3.6.3.18; dG'0 -6.3 +/- 0.1 kcal/mol (eQuilibrator); MetaCyc 3.6.3.18-RXN; also called oligosaccharide-transporting ATPase
H2O [inside] + ATP [inside] + L-arabinotriose [outside] => ADP [inside] + Phosphate [inside] + H+ [inside] + L-arabinotriose [inside]
  ATP phosphohydrolase (disaccharide-importing), rxn18518; EC 3.6.3.18; dG'0 -6.3 +/- 0.1 kcal/mol (eQuilibrator); MetaCyc 3.6.3.18-RXN; also called oligosaccharide-transporting ATPase
H2O [inside] + ATP [inside] + XXXG xyloglucan oligosaccharide [outside] => ADP [inside] + Phosphate [inside] + H+ [inside] + XXXG xyloglucan oligosaccharide [inside]
  ATP phosphohydrolase (disaccharide-importing), rxn18519; EC 3.6.3.18; dG'0 -6.3 +/- 0.1 kcal/mol (eQuilibrator); MetaCyc 3.6.3.18-RXN; also called oligosaccharide-transporting ATPase
H2O [inside] + ATP [inside] + XXLG xyloglucan oligosaccharide [outside] => ADP [inside] + Phosphate [inside] + H+ [inside] + XXLG xyloglucan oligosaccharide [inside]
  ATP phosphohydrolase (disaccharide-importing), rxn18520; EC 3.6.3.18; dG'0 -6.3 +/- 0.1 kcal/mol (eQuilibrator); MetaCyc 3.6.3.18-RXN; also called oligosaccharide-transporting ATPase
H2O [inside] + ATP [inside] + XLXG xyloglucan oligosaccharide [outside] => ADP [inside] + Phosphate [inside] + H+ [inside] + XLXG xyloglucan oligosaccharide [inside]
  ATP phosphohydrolase (disaccharide-importing), rxn18521; EC 3.6.3.18; dG'0 -6.3 +/- 0.1 kcal/mol (eQuilibrator); MetaCyc 3.6.3.18-RXN; also called oligosaccharide-transporting ATPase
H2O [inside] + ATP [inside] + XLLG xyloglucan oligosaccharide [outside] => ADP [inside] + Phosphate [inside] + H+ [inside] + XLLG xyloglucan oligosaccharide [inside]
  ATP phosphohydrolase (disaccharide-importing), rxn18522; EC 3.6.3.18; dG'0 -6.3 +/- 0.1 kcal/mol (eQuilibrator); MetaCyc 3.6.3.18-RXN; also called oligosaccharide-transporting ATPase
H2O [inside] + ATP [inside] + Turanose [outside] => ADP [inside] + Phosphate [inside] + H+ [inside] + Turanose [inside]
  ATP phosphohydrolase (disaccharide-importing), rxn18523; EC 3.6.3.18; dG'0 -6.3 +/- 0.1 kcal/mol (eQuilibrator); MetaCyc 3.6.3.18-RXN; also called oligosaccharide-transporting ATPase
H2O [inside] + ATP [inside] + Melezitose [outside] => ADP [inside] + Phosphate [inside] + H+ [inside] + Melezitose [inside]
  ATP phosphohydrolase (disaccharide-importing), rxn18524; EC 3.6.3.18; dG'0 -6.3 +/- 0.1 kcal/mol (eQuilibrator); MetaCyc 3.6.3.18-RXN; also called oligosaccharide-transporting ATPase
H2O [inside] + ATP [inside] + GXGG xyloglucan oligosaccharide [outside] => ADP [inside] + Phosphate [inside] + H+ [inside] + GXGG xyloglucan oligosaccharide [inside]
  ATP phosphohydrolase (disaccharide-importing), rxn18525; EC 3.6.3.18; dG'0 -6.3 +/- 0.1 kcal/mol (eQuilibrator); MetaCyc 3.6.3.18-RXN; also called oligosaccharide-transporting ATPase
H2O [inside] + ATP [inside] + XLFG xyloglucan oligosaccharide [outside] => ADP [inside] + Phosphate [inside] + H+ [inside] + XLFG xyloglucan oligosaccharide [inside]
  ATP phosphohydrolase (disaccharide-importing), rxn18526; EC 3.6.3.18; dG'0 -6.3 +/- 0.1 kcal/mol (eQuilibrator); MetaCyc 3.6.3.18-RXN; also called oligosaccharide-transporting ATPase
H2O [inside] + ATP [inside] + XXFG xyloglucan oligosaccharide [outside] => ADP [inside] + Phosphate [inside] + H+ [inside] + XXFG xyloglucan oligosaccharide [inside]
  ATP phosphohydrolase (disaccharide-importing), rxn18527; EC 3.6.3.18; dG'0 -6.3 +/- 0.1 kcal/mol (eQuilibrator); MetaCyc 3.6.3.18-RXN; also called oligosaccharide-transporting ATPase
H2O [inside] + ATP [inside] + agarobiose [outside] => ADP [inside] + Phosphate [inside] + H+ [inside] + agarobiose [inside]
  ATP phosphohydrolase (disaccharide-importing), rxn18528; EC 3.6.3.18; dG'0 -6.3 +/- 0.1 kcal/mol (eQuilibrator); MetaCyc 3.6.3.18-RXN; also called oligosaccharide-transporting ATPase
H2O [inside] + ATP [inside] + agarotriose [outside] => ADP [inside] + Phosphate [inside] + H+ [inside] + agarotriose [inside]
  ATP phosphohydrolase (disaccharide-importing), rxn18529; EC 3.6.3.18; dG'0 -6.3 +/- 0.1 kcal/mol (eQuilibrator); MetaCyc 3.6.3.18-RXN; also called oligosaccharide-transporting ATPase
H2O [inside] + ATP [inside] + 3,6-anhydro-alpha-L-galactopyranosyl-(1->3)-D-galactose [outside] => ADP [inside] + Phosphate [inside] + H+ [inside] + 3,6-anhydro-alpha-L-galactopyranosyl-(1->3)-D-galactose [inside]
  ATP phosphohydrolase (disaccharide-importing), rxn18530; EC 3.6.3.18; dG'0 -6.3 +/- 0.1 kcal/mol (eQuilibrator); MetaCyc 3.6.3.18-RXN; also called oligosaccharide-transporting ATPase
H2O [inside] + ATP [inside] + neoagarotetraose [outside] => ADP [inside] + Phosphate [inside] + H+ [inside] + neoagarotetraose [inside]
  ATP phosphohydrolase (disaccharide-importing), rxn18531; EC 3.6.3.18; dG'0 -6.3 +/- 0.1 kcal/mol (eQuilibrator); MetaCyc 3.6.3.18-RXN; also called oligosaccharide-transporting ATPase
H2O [inside] + ATP [inside] + neoagarotriose [outside] => ADP [inside] + Phosphate [inside] + H+ [inside] + neoagarotriose [inside]
  ATP phosphohydrolase (disaccharide-importing), rxn18532; EC 3.6.3.18; dG'0 -6.3 +/- 0.1 kcal/mol (eQuilibrator); MetaCyc 3.6.3.18-RXN; also called oligosaccharide-transporting ATPase
H2O [inside] + ATP [inside] + neoagarohexaose [outside] => ADP [inside] + Phosphate [inside] + H+ [inside] + neoagarohexaose [inside]
  ATP phosphohydrolase (disaccharide-importing), rxn18533; EC 3.6.3.18; dG'0 -6.3 +/- 0.1 kcal/mol (eQuilibrator); MetaCyc 3.6.3.18-RXN; also called oligosaccharide-transporting ATPase
H2O [inside] + ATP [inside] + neoagaropentaose [outside] => ADP [inside] + Phosphate [inside] + H+ [inside] + neoagaropentaose [inside]
  ATP phosphohydrolase (disaccharide-importing), rxn18534; EC 3.6.3.18; dG'0 -6.3 +/- 0.1 kcal/mol (eQuilibrator); MetaCyc 3.6.3.18-RXN; also called oligosaccharide-transporting ATPase
H2O [inside] + ATP [inside] + agarohexaose [outside] => ADP [inside] + Phosphate [inside] + H+ [inside] + agarohexaose [inside]
  ATP phosphohydrolase (disaccharide-importing), rxn18535; EC 3.6.3.18; dG'0 -6.3 +/- 0.1 kcal/mol (eQuilibrator); MetaCyc 3.6.3.18-RXN; also called oligosaccharide-transporting ATPase
H2O [inside] + ATP [inside] + agaropentaose [outside] => ADP [inside] + Phosphate [inside] + H+ [inside] + agaropentaose [inside]
  ATP phosphohydrolase (disaccharide-importing), rxn18536; EC 3.6.3.18; dG'0 -6.3 +/- 0.1 kcal/mol (eQuilibrator); MetaCyc 3.6.3.18-RXN; also called oligosaccharide-transporting ATPase
H2O [inside] + ATP [inside] + LS6-G [outside] => ADP [inside] + Phosphate [inside] + H+ [inside] + LS6-G [inside]
  ATP phosphohydrolase (disaccharide-importing), rxn18537; EC 3.6.3.18; dG'0 -6.3 +/- 0.1 kcal/mol (eQuilibrator); MetaCyc 3.6.3.18-RXN; also called oligosaccharide-transporting ATPase
H2O [inside] + ATP [inside] + neoagarooctaose [outside] => ADP [inside] + Phosphate [inside] + H+ [inside] + neoagarooctaose [inside]
  ATP phosphohydrolase (disaccharide-importing), rxn18538; EC 3.6.3.18; dG'0 -6.3 +/- 0.1 kcal/mol (eQuilibrator); MetaCyc 3.6.3.18-RXN; also called oligosaccharide-transporting ATPase
H2O [inside] + ATP [inside] + agaroheptaose [outside] => ADP [inside] + Phosphate [inside] + H+ [inside] + agaroheptaose [inside]
  ATP phosphohydrolase (disaccharide-importing), rxn18539; EC 3.6.3.18; dG'0 -6.3 +/- 0.1 kcal/mol (eQuilibrator); MetaCyc 3.6.3.18-RXN; also called oligosaccharide-transporting ATPase
H2O [inside] + ATP [inside] + neo-lambda-carratetraose [outside] => ADP [inside] + Phosphate [inside] + H+ [inside] + neo-lambda-carratetraose [inside]
  ATP phosphohydrolase (disaccharide-importing), rxn18540; EC 3.6.3.18; dG'0 -6.3 +/- 0.1 kcal/mol (eQuilibrator); MetaCyc 3.6.3.18-RXN; also called oligosaccharide-transporting ATPase
H2O [inside] + ATP [inside] + neo-lambda-carrahexaose [outside] => ADP [inside] + Phosphate [inside] + H+ [inside] + neo-lambda-carrahexaose [inside]
  ATP phosphohydrolase (disaccharide-importing), rxn18541; EC 3.6.3.18; dG'0 -6.3 +/- 0.1 kcal/mol (eQuilibrator); MetaCyc 3.6.3.18-RXN; also called oligosaccharide-transporting ATPase
H2O [inside] + ATP [inside] + neo-lambda-carrabiose [outside] => ADP [inside] + Phosphate [inside] + H+ [inside] + neo-lambda-carrabiose [inside]
  ATP phosphohydrolase (disaccharide-importing), rxn18542; EC 3.6.3.18; dG'0 -6.3 +/- 0.1 kcal/mol (eQuilibrator); MetaCyc 3.6.3.18-RXN; also called oligosaccharide-transporting ATPase
H2O [inside] + ATP [inside] + 2-acetamido-4-O-(2-amino-2-deoxy-beta-D-glucopyranosyl)-2-deoxy-D-glucose [outside] => ADP [inside] + Phosphate [inside] + H+ [inside] + 2-acetamido-4-O-(2-amino-2-deoxy-beta-D-glucopyranosyl)-2-deoxy-D-glucose [inside]
  ATP phosphohydrolase (disaccharide-importing), rxn18543; EC 3.6.3.18; dG'0 -6.3 +/- 0.1 kcal/mol (eQuilibrator); MetaCyc 3.6.3.18-RXN; also called oligosaccharide-transporting ATPase
H2O [inside] + ATP [inside] + 2-amino-4-O-(2-amino-2-deoxy-beta-D-glucopyranosyl)-2-deoxy-beta-D-glucopyranose [outside] => ADP [inside] + Phosphate [inside] + H+ [inside] + 2-amino-4-O-(2-amino-2-deoxy-beta-D-glucopyranosyl)-2-deoxy-beta-D-glucopyranose [inside]
  ATP phosphohydrolase (disaccharide-importing), rxn18544; EC 3.6.3.18; dG'0 -6.3 +/- 0.1 kcal/mol (eQuilibrator); MetaCyc 3.6.3.18-RXN; also called oligosaccharide-transporting ATPase
H2O [inside] + ATP [inside] + alpha-D-glucopyranosyl-(1->4)-[alpha-D-glucopyranosyl-(1->6)]-D-glucose [outside] => ADP [inside] + Phosphate [inside] + H+ [inside] + alpha-D-glucopyranosyl-(1->4)-[alpha-D-glucopyranosyl-(1->6)]-D-glucose [inside]
  ATP phosphohydrolase (disaccharide-importing), rxn18545; EC 3.6.3.18; dG'0 -6.3 +/- 0.1 kcal/mol (eQuilibrator); MetaCyc 3.6.3.18-RXN; also called oligosaccharide-transporting ATPase
H2O [inside] + ATP [inside] + beta-D-glucosaminyl-(1->4)-beta-D-glucosamine-6-phosphate [outside] => ADP [inside] + Phosphate [inside] + H+ [inside] + beta-D-glucosaminyl-(1->4)-beta-D-glucosamine-6-phosphate [inside]
  ATP phosphohydrolase (disaccharide-importing), rxn18546; EC 3.6.3.18; dG'0 -6.3 +/- 0.1 kcal/mol (eQuilibrator); MetaCyc 3.6.3.18-RXN; also called oligosaccharide-transporting ATPase
H2O [inside] + ATP [inside] + Gal-1->2-(GlcUA-1->2)-Man-1->3-Gal [outside] => ADP [inside] + Phosphate [inside] + H+ [inside] + Gal-1->2-(GlcUA-1->2)-Man-1->3-Gal [inside]
  ATP phosphohydrolase (disaccharide-importing), rxn18547; EC 3.6.3.18; dG'0 -6.3 +/- 0.1 kcal/mol (eQuilibrator); MetaCyc 3.6.3.18-RXN; also called oligosaccharide-transporting ATPase
H2O [inside] + ATP [inside] + mannobiose [outside] => ADP [inside] + Phosphate [inside] + H+ [inside] + mannobiose [inside]
  ATP phosphohydrolase (disaccharide-importing), rxn18548; EC 3.6.3.18; dG'0 -6.3 +/- 0.1 kcal/mol (eQuilibrator); MetaCyc 3.6.3.18-RXN; also called oligosaccharide-transporting ATPase
H2O [inside] + ATP [inside] + alpha-Maltose 1-phosphate [outside] => ADP [inside] + Phosphate [inside] + H+ [inside] + alpha-Maltose 1-phosphate [inside]
  ATP phosphohydrolase (disaccharide-importing), rxn18549; EC 3.6.3.18; dG'0 -6.3 +/- 0.1 kcal/mol (eQuilibrator); MetaCyc 3.6.3.18-RXN; also called oligosaccharide-transporting ATPase
H2O [inside] + ATP [inside] + 4-O-beta-D-Mannopyranosyl-D-glucopyranose [outside] => ADP [inside] + Phosphate [inside] + H+ [inside] + 4-O-beta-D-Mannopyranosyl-D-glucopyranose [inside]
  ATP phosphohydrolase (disaccharide-importing), rxn18550; EC 3.6.3.18; dG'0 -6.3 +/- 0.1 kcal/mol (eQuilibrator); MetaCyc 3.6.3.18-RXN; also called oligosaccharide-transporting ATPase
H2O [inside] + ATP [inside] + 3-O-alpha-D-glucopyranosyl-L-rhamnopyranose [outside] => ADP [inside] + Phosphate [inside] + H+ [inside] + 3-O-alpha-D-glucopyranosyl-L-rhamnopyranose [inside]
  ATP phosphohydrolase (disaccharide-importing), rxn18551; EC 3.6.3.18; dG'0 -6.3 +/- 0.1 kcal/mol (eQuilibrator); MetaCyc 3.6.3.18-RXN; also called oligosaccharide-transporting ATPase
H2O [inside] + ATP [inside] + Stachyose [outside] => ADP [inside] + Phosphate [inside] + H+ [inside] + Stachyose [inside]
  ATP phosphohydrolase (disaccharide-importing), rxn18552; EC 3.6.3.18; dG'0 -6.3 +/- 0.1 kcal/mol (eQuilibrator); MetaCyc 3.6.3.18-RXN; also called oligosaccharide-transporting ATPase
H2O [inside] + ATP [inside] + D-Glucosyl-D-mannose [outside] => ADP [inside] + Phosphate [inside] + H+ [inside] + D-Glucosyl-D-mannose [inside]
  ATP phosphohydrolase (disaccharide-importing), rxn18553; EC 3.6.3.18; dG'0 -6.3 +/- 0.1 kcal/mol (eQuilibrator); MetaCyc 3.6.3.18-RXN; also called oligosaccharide-transporting ATPase
H2O [inside] + ATP [inside] + Lactulose [outside] => ADP [inside] + Phosphate [inside] + H+ [inside] + Lactulose [inside]
  ATP phosphohydrolase (disaccharide-importing), rxn18554; EC 3.6.3.18; dG'0 -6.3 +/- 0.1 kcal/mol (eQuilibrator); MetaCyc 3.6.3.18-RXN; also called oligosaccharide-transporting ATPase
H2O [inside] + ATP [inside] + Gentiobiose [outside] => ADP [inside] + Phosphate [inside] + H+ [inside] + Gentiobiose [inside]
  ATP phosphohydrolase (disaccharide-importing), rxn18555; EC 3.6.3.18; dG'0 -6.3 +/- 0.1 kcal/mol (eQuilibrator); MetaCyc 3.6.3.18-RXN; also called oligosaccharide-transporting ATPase
H2O [inside] + ATP [inside] + 3-O-b-D-galactopyranosyl-D-arabinose [outside] => ADP [inside] + Phosphate [inside] + H+ [inside] + 3-O-b-D-galactopyranosyl-D-arabinose [inside]
  ATP phosphohydrolase (disaccharide-importing), rxn18556; EC 3.6.3.18; dG'0 -6.3 +/- 0.1 kcal/mol (eQuilibrator); MetaCyc 3.6.3.18-RXN; also called oligosaccharide-transporting ATPase
H2O [inside] + ATP [inside] + 6-O-alpha-D-galactopyranosyl-D-gluconic acid [outside] => ADP [inside] + Phosphate [inside] + H+ [inside] + 6-O-alpha-D-galactopyranosyl-D-gluconic acid [inside]
  ATP phosphohydrolase (disaccharide-importing), rxn18557; EC 3.6.3.18; dG'0 -6.3 +/- 0.1 kcal/mol (eQuilibrator); MetaCyc 3.6.3.18-RXN; also called oligosaccharide-transporting ATPase
H2O [inside] + ATP [inside] + Sucralose [outside] => ADP [inside] + Phosphate [inside] + H+ [inside] + Sucralose [inside]
  ATP phosphohydrolase (disaccharide-importing), rxn18558; EC 3.6.3.18; dG'0 -6.3 +/- 0.1 kcal/mol (eQuilibrator); MetaCyc 3.6.3.18-RXN; also called oligosaccharide-transporting ATPase
H2O [inside] + ATP [inside] + 1-O-beta-D-glucopyranosyl-D-mannitol [outside] => ADP [inside] + Phosphate [inside] + H+ [inside] + 1-O-beta-D-glucopyranosyl-D-mannitol [inside]
  ATP phosphohydrolase (disaccharide-importing), rxn18559; EC 3.6.3.18; dG'0 -6.3 +/- 0.1 kcal/mol (eQuilibrator); MetaCyc 3.6.3.18-RXN; also called oligosaccharide-transporting ATPase
H2O [inside] + ATP [inside] + Mannobiose [outside] => ADP [inside] + Phosphate [inside] + H+ [inside] + Mannobiose [inside]
  ATP phosphohydrolase (disaccharide-importing), rxn18560; EC 3.6.3.18; dG'0 -6.3 +/- 0.1 kcal/mol (eQuilibrator); MetaCyc 3.6.3.18-RXN; also called oligosaccharide-transporting ATPase
H2O [inside] + ATP [inside] + O-alpha-D-galactopyranosyl-(1->6)-O-alpha-D-galactopyranosyl-(1->2)-4-O-methyl-chiro-inositol [outside] => ADP [inside] + Phosphate [inside] + H+ [inside] + O-alpha-D-galactopyranosyl-(1->6)-O-alpha-D-galactopyranosyl-(1->2)-4-O-methyl-chiro-inositol [inside]
  ATP phosphohydrolase (disaccharide-importing), rxn18561; EC 3.6.3.18; dG'0 -6.3 +/- 0.1 kcal/mol (eQuilibrator); MetaCyc 3.6.3.18-RXN; also called oligosaccharide-transporting ATPase
H2O [inside] + ATP [inside] + Verbascose [outside] => ADP [inside] + Phosphate [inside] + H+ [inside] + Verbascose [inside]
  ATP phosphohydrolase (disaccharide-importing), rxn18562; EC 3.6.3.18; dG'0 -6.3 +/- 0.1 kcal/mol (eQuilibrator); MetaCyc 3.6.3.18-RXN; also called oligosaccharide-transporting ATPase
H2O [inside] + ATP [inside] + Ajugose [outside] => ADP [inside] + Phosphate [inside] + H+ [inside] + Ajugose [inside]
  ATP phosphohydrolase (disaccharide-importing), rxn18563; EC 3.6.3.18; dG'0 -6.3 +/- 0.1 kcal/mol (eQuilibrator); MetaCyc 3.6.3.18-RXN; also called oligosaccharide-transporting ATPase
H2O [inside] + ATP [inside] + Manninotriose [outside] => ADP [inside] + Phosphate [inside] + H+ [inside] + Manninotriose [inside]
  ATP phosphohydrolase (disaccharide-importing), rxn18564; EC 3.6.3.18; dG'0 -6.3 +/- 0.1 kcal/mol (eQuilibrator); MetaCyc 3.6.3.18-RXN; also called oligosaccharide-transporting ATPase
H2O [inside] + ATP [inside] + O-alpha-D-galactopyranosyl-(1->6)-O-alpha-D-galactopyranosyl-(1->2)-1D-chiro-inositol [outside] => ADP [inside] + Phosphate [inside] + H+ [inside] + O-alpha-D-galactopyranosyl-(1->6)-O-alpha-D-galactopyranosyl-(1->2)-1D-chiro-inositol [inside]
  ATP phosphohydrolase (disaccharide-importing), rxn18565; EC 3.6.3.18; dG'0 -6.3 +/- 0.1 kcal/mol (eQuilibrator); MetaCyc 3.6.3.18-RXN; also called oligosaccharide-transporting ATPase
H2O [inside] + ATP [inside] + fagopyritol B3 [outside] => ADP [inside] + Phosphate [inside] + H+ [inside] + fagopyritol B3 [inside]
  ATP phosphohydrolase (disaccharide-importing), rxn18566; EC 3.6.3.18; dG'0 -6.3 +/- 0.1 kcal/mol (eQuilibrator); MetaCyc 3.6.3.18-RXN; also called oligosaccharide-transporting ATPase
H2O [inside] + ATP [inside] + O-alpha-D-galactopyranosyl-(1->6)-O-alpha-D-galactopyranosyl-(1->3)-1D-chiro-inositol [outside] => ADP [inside] + Phosphate [inside] + H+ [inside] + O-alpha-D-galactopyranosyl-(1->6)-O-alpha-D-galactopyranosyl-(1->3)-1D-chiro-inositol [inside]
  ATP phosphohydrolase (disaccharide-importing), rxn18567; EC 3.6.3.18; dG'0 -6.3 +/- 0.1 kcal/mol (eQuilibrator); MetaCyc 3.6.3.18-RXN; also called oligosaccharide-transporting ATPase
H2O [inside] + ATP [inside] + O-alpha-D-galactopyranosyl-(1->6)-O-alpha-D-galactopyranosyl-(1->6)-O-alpha-D-galactopyranosyl-(1->3)-1D-chiro-inositol [outside] => ADP [inside] + Phosphate [inside] + H+ [inside] + O-alpha-D-galactopyranosyl-(1->6)-O-alpha-D-galactopyranosyl-(1->6)-O-alpha-D-galactopyranosyl-(1->3)-1D-chiro-inositol [inside]
  ATP phosphohydrolase (disaccharide-importing), rxn18568; EC 3.6.3.18; dG'0 -6.3 +/- 0.1 kcal/mol (eQuilibrator); MetaCyc 3.6.3.18-RXN; also called oligosaccharide-transporting ATPase
H2O [inside] + ATP [inside] + agarotetraose [outside] => ADP [inside] + Phosphate [inside] + H+ [inside] + agarotetraose [inside]
  ATP phosphohydrolase (disaccharide-importing), rxn18569; EC 3.6.3.18; dG'0 -6.3 +/- 0.1 kcal/mol (eQuilibrator); MetaCyc 3.6.3.18-RXN; also called oligosaccharide-transporting ATPase
H2O [inside] + ATP [inside] + beta-D-apiofuranosyl-(1->6)-D-glucose [outside] => ADP [inside] + Phosphate [inside] + H+ [inside] + beta-D-apiofuranosyl-(1->6)-D-glucose [inside]
  ATP phosphohydrolase (disaccharide-importing), rxn18570; EC 3.6.3.18; dG'0 -6.3 +/- 0.1 kcal/mol (eQuilibrator); MetaCyc 3.6.3.18-RXN; also called oligosaccharide-transporting ATPase
H2O [inside] + ATP [inside] + alpha-D-Galp2,6S2-(1->3)-beta-D-Galp2S-(1->4)-alpha-D-Galp2,6S2-(1->3)-D-Galp2S [outside] => ADP [inside] + Phosphate [inside] + H+ [inside] + alpha-D-Galp2,6S2-(1->3)-beta-D-Galp2S-(1->4)-alpha-D-Galp2,6S2-(1->3)-D-Galp2S [inside]
  ATP phosphohydrolase (disaccharide-importing), rxn18571; EC 3.6.3.18; dG'0 -6.3 +/- 0.1 kcal/mol (eQuilibrator); MetaCyc 3.6.3.18-RXN; also called oligosaccharide-transporting ATPase
H2O [inside] + ATP [inside] + tetraacyldisaccharide-4-phosphate [outside] => ADP [inside] + Phosphate [inside] + H+ [inside] + tetraacyldisaccharide-4-phosphate [inside]
  ATP phosphohydrolase (disaccharide-importing), rxn18572; EC 3.6.3.18; dG'0 -6.3 +/- 0.1 kcal/mol (eQuilibrator); MetaCyc 3.6.3.18-RXN; also called oligosaccharide-transporting ATPase
H2O [inside] + ATP [inside] + Maltose [outside] => ADP [inside] + Phosphate [inside] + H+ [inside] + Maltose [inside]
  maltose-transporting ATPase, rxn18573; EC 3.6.3.18, 3.6.3.19, 3.A.1.1.-; dG'0 -6.3 +/- 0.1 kcal/mol (eQuilibrator); MetaCyc 3.6.3.18-RXN, 3.6.3.19-RXN, ABC-16-RXN; BiGG MALTabc, MALTabcpp; Rhea 22132, 22133, 22134, 22135, 29739, 29740; also called ABC-16-RXN.cp; ATP phosphohydrolase (disaccharide-importing); ATP phosphohydrolase (maltose-importing); Maltose-ABC transport; obsolete duplicate of rxn05170, rxn08867, rxn27628
H2O [inside] + ATP [inside] + Melibiose [outside] => ADP [inside] + Phosphate [inside] + H+ [inside] + Melibiose [inside]
  ATP phosphohydrolase (disaccharide-importing), rxn18574; EC 3.6.3.18; dG'0 -6.3 +/- 0.1 kcal/mol (eQuilibrator); MetaCyc 3.6.3.18-RXN, TRANS-RXN-428; also called oligosaccharide-transporting ATPase
H2O [inside] + ATP [inside] + Sucrose [outside] => ADP [inside] + Phosphate [inside] + H+ [inside] + Sucrose [inside]
  ATP phosphohydrolase (disaccharide-importing), rxn18575; EC 3.6.3.18; dG'0 -6.3 +/- 0.1 kcal/mol (eQuilibrator); MetaCyc 3.6.3.18-RXN; also called oligosaccharide-transporting ATPase
H2O [inside] + ATP [inside] + ALGINATE [outside] => ADP [inside] + Phosphate [inside] + H+ [inside] + ALGINATE [inside]
  RXN-13035.ce, rxn23334; EC 3.6.3.18, 7.5.2.2; dG'0 -6.3 +/- 0.1 kcal/mol (eQuilibrator); MetaCyc RXN-13035; also called Transport of alginate
H2O [inside] + ATP [inside] + Maltose [outside] => ADP [inside] + Phosphate [inside] + H+ [inside] + Maltose [inside]
  ABC-16-RXN.cp, rxn27628; EC 3.6.3.18, 3.6.3.19, 3.A.1.1.-; dG'0 -6.3 +/- 0.1 kcal/mol (eQuilibrator); MetaCyc 3.6.3.18-RXN, 3.6.3.19-RXN, ABC-16-RXN; BiGG MALTabc, MALTabcpp; Rhea 22132, 22133, 22134, 22135, 29739, 29740; also called ATP phosphohydrolase (disaccharide-importing); ATP phosphohydrolase (maltose-importing); Maltose-ABC transport; maltose transport via ABC system; obsolete duplicate of rxn05170, rxn08867, rxn18573
H2O [inside] + ATP [inside] + Glycerol-3-phosphate [outside] => ADP [inside] + Phosphate [inside] + H+ [inside] + Glycerol-3-phosphate [inside]
  ATP phosphohydrolase (glycerol-3-phosphate-importing), rxn05158; EC 3.6.3.20, 7.6.2.j; dG'0 -6.3 +/- 0.1 kcal/mol (eQuilibrator); MetaCyc 3.6.3.20-RXN, ABC-34-RXN; BiGG GLYC3Pabc, GLYC3Pabcpp; Rhea 21668, 21669, 21670, 21671; also called ABC-34-RXN.cp; glycerol-3-phosphate-transporting ATPase; sn-Glycerol 3-phosphate transport via ABC system; sn-Glycerol ABC transport
H2O [inside] + ATP [inside] + Glycerol-3-phosphate [outside] => ADP [inside] + Phosphate [inside] + H+ [inside] + Glycerol-3-phosphate [inside]
  ABC-34-RXN.cp, rxn08641; EC 3.6.3.20, 7.6.2.j; dG'0 -6.3 +/- 0.1 kcal/mol (eQuilibrator); MetaCyc 3.6.3.20-RXN, ABC-34-RXN; BiGG GLYC3Pabc, GLYC3Pabcpp; Rhea 21668, 21669, 21670, 21671; also called ATP phosphohydrolase (glycerol-3-phosphate-importing); glycerol-3-phosphate-transporting ATPase; sn-Glycerol 3-phosphate transport via ABC system; sn-Glycerol ABC transport; obsolete duplicate of rxn05158
H2O [inside] + ATP [inside] + L-Glutamate [outside] => ADP [inside] + Phosphate [inside] + L-Glutamate [inside] + H+ [inside]
  ATP phosphohydrolase (polar-amino-acid-importing), rxn05146; EC 3.6.3.21; dG'0 -6.3 +/- 0.1 kcal/mol (eQuilibrator); MetaCyc 3.6.3.21-RXN, ABC-13-RXN; BiGG GLUabc, GLUabcpp; Rhea 29035, 29036, 29037, 29038; also called ABC-13-RXN.cp; L-Glutamate-ABC transport; L-glutamate transport via ABC system; glutamate ABC transporter permease protein
H2O [inside] + ATP [inside] + L-Lysine [outside] => ADP [inside] + Phosphate [inside] + L-Lysine [inside] + H+ [inside]
  ATP phosphohydrolase (polar-amino-acid-importing), rxn05151; EC 3.6.3.21; dG'0 -6.3 +/- 0.1 kcal/mol (eQuilibrator); MetaCyc 3.6.3.21-RXN, ABC-3-RXN; BiGG LYSabc, LYSabcpp; Rhea 29887, 29888, 29889, 29890; also called ABC-3-RXN.cp; L-Lysine-ABC transport; L-lysine transport via ABC system; histidine permease
H2O [inside] + ATP [inside] + L-Aspartate [outside] => ADP [inside] + Phosphate [inside] + L-Aspartate [inside] + H+ [inside]
  ATP phosphohydrolase (polar-amino-acid-importing), rxn05152; EC 3.6.3.21; dG'0 -6.3 +/- 0.1 kcal/mol (eQuilibrator); MetaCyc 3.6.3.21-RXN, TRANS-RXN0-222; BiGG ASPabc, ASPabcpp; Rhea 29039, 29040, 29041, 29042; also called L-Aspartate-ABC transport; L-aspartate transport via ABC system; TRANS-RXN0-222.cp; histidine permease
H2O [inside] + ATP [inside] + L-Arginine [outside] => ADP [inside] + Phosphate [inside] + L-Arginine [inside] + H+ [inside]
  ATP phosphohydrolase (polar-amino-acid-importing), rxn05154; EC 3.6.3.21, 3.A.1.3.-; dG'0 -6.3 +/- 0.1 kcal/mol (eQuilibrator); MetaCyc 3.6.3.21-RXN, ABC-4-RXN; BiGG ARGabc, ARGabcpp; Rhea 29879, 29880, 29881, 29882; also called ABC-4-RXN.cp; Amino ABC transport; L-Arginine-ABC transport; L-arginine transport via ABC system
H2O [inside] + ATP [inside] + L-Glutamine [outside] => ADP [inside] + Phosphate [inside] + L-Glutamine [inside] + H+ [inside]
  ATP phosphohydrolase (polar-amino-acid-importing), rxn05155; EC 3.6.3.21, 7.4.2.1; dG'0 -6.3 +/- 0.1 kcal/mol (eQuilibrator); MetaCyc 3.6.3.21-RXN, ABC-12-RXN; BiGG GLNabc, GLNabcpp; Rhea 29895, 29896, 29897, 29898; also called ABC-12-RXN.cp; L-Glutamine-ABC transport; L-glutamine transport via ABC system; L-glutaminetransportviaABCsystem
H2O [inside] + ATP [inside] + Ornithine [outside] => ADP [inside] + Phosphate [inside] + Ornithine [inside] + H+ [inside]
  ornithine transport via ABC system, rxn05156; EC 3.6.3.21; dG'0 -6.3 +/- 0.1 kcal/mol (eQuilibrator); MetaCyc ABC-37-RXN; BiGG ORNabc, ORNabcpp; Rhea 29883, 29884, 29885, 29886; also called ABC-37-RXN.cp; L-Ornithine-ABC transport
H2O [inside] + ATP [inside] + L-Histidine [outside] => ADP [inside] + Phosphate [inside] + H+ [inside] + L-Histidine [inside]
  ATP phosphohydrolase (polar-amino-acid-importing), rxn05164; EC 3.6.3.21; dG'0 -6.3 +/- 0.1 kcal/mol (eQuilibrator); MetaCyc 3.6.3.21-RXN, ABC-14-RXN; BiGG HISabc, HISabcpp; Rhea 29891, 29892, 29893, 29894; also called ABC-14-RXN.cp; L-Histidine-ABC transport; L-histidine transport via ABC system; L-histidinetransportviaABCsystem
H2O [inside] + ATP [inside] + L-Threonine [outside] => ADP [inside] + Phosphate [inside] + H+ [inside] + L-Threonine [inside]
  ATP phosphohydrolase (polar-amino-acid-importing), rxn05169; EC 3.6.3.21; dG'0 -6.3 +/- 0.1 kcal/mol (eQuilibrator); MetaCyc 3.6.3.21-RXN; BiGG THRabc, THRabcpp; also called L-Threonine-ABC transport; L-threonine transport via ABC system; histidine permease; polar-amino-acid-transporting ATPase
H2O [inside] + ATP [inside] + L-Cysteine [outside] => ADP [inside] + Phosphate [inside] + H+ [inside] + L-Cysteine [inside]
  ATP phosphohydrolase (polar-amino-acid-importing), rxn05237; EC 3.6.3.21; dG'0 -6.3 +/- 0.1 kcal/mol (eQuilibrator); MetaCyc 3.6.3.21-RXN, 3.6.3.22-RXN; BiGG CYSabc, CYSabcpp; Rhea 32795, 32796, 32797, 32798; also called Cysteine uptake; L-cysteine transport via ABC system; L-cysteine uptake via ABC system; L-cysteinetransportviaABCsystem
H2O [inside] + ATP [inside] + L-Arginine [outside] => ADP [inside] + Phosphate [inside] + L-Arginine [inside] + H+ [inside]
  ABC-4-RXN.cp, rxn08151; EC 3.6.3.21, 3.A.1.3.-; dG'0 -6.3 +/- 0.1 kcal/mol (eQuilibrator); MetaCyc 3.6.3.21-RXN, ABC-4-RXN; BiGG ARGabc, ARGabcpp; Rhea 29879, 29880, 29881, 29882; also called ATP phosphohydrolase (polar-amino-acid-importing); Amino ABC transport; L-Arginine-ABC transport; L-arginine transport via ABC system; obsolete duplicate of rxn05154, rxn11236
H2O [inside] + ATP [inside] + L-Asparagine [outside] => ADP [inside] + Phosphate [inside] + H+ [inside] + L-Asparagine [inside]
  L-asparagine transport via ABC system (periplasm), rxn08160; EC 3.6.3.21; dG'0 -6.3 +/- 0.1 kcal/mol (eQuilibrator); MetaCyc 3.6.3.21-RXN; BiGG ASNabc, ASNabcpp; also called ATP phosphohydrolase (polar-amino-acid-importing); L-asparagine transport via ABC system; L-asparaginetransportviaABCsystem; histidine permease
H2O [inside] + ATP [inside] + L-Aspartate [outside] => ADP [inside] + Phosphate [inside] + L-Aspartate [inside] + H+ [inside]
  TRANS-RXN0-222.cp, rxn08165; EC 3.6.3.21; dG'0 -6.3 +/- 0.1 kcal/mol (eQuilibrator); MetaCyc 3.6.3.21-RXN, TRANS-RXN0-222; BiGG ASPabc, ASPabcpp; Rhea 29039, 29040, 29041, 29042; also called ATP phosphohydrolase (polar-amino-acid-importing); L-Aspartate-ABC transport; L-aspartate transport via ABC system; histidine permease; obsolete duplicate of rxn05152
H2O [inside] + ATP [inside] + L-Cysteine [outside] => ADP [inside] + Phosphate [inside] + H+ [inside] + L-Cysteine [inside]
  L-cysteine uptake via ABC system (periplasm), rxn08281; EC 3.6.3.21; dG'0 -6.3 +/- 0.1 kcal/mol (eQuilibrator); MetaCyc 3.6.3.21-RXN, 3.6.3.22-RXN; BiGG CYSabc, CYSabcpp; Rhea 32795, 32796, 32797, 32798; also called ATP phosphohydrolase (polar-amino-acid-importing); Cysteine uptake; L-cysteine transport via ABC system; L-cysteine uptake via ABC system; obsolete duplicate of rxn05237
H2O [inside] + ATP [inside] + L-Glutamine [outside] => ADP [inside] + Phosphate [inside] + L-Glutamine [inside] + H+ [inside]
  ABC-12-RXN.cp, rxn08624; EC 3.6.3.21, 7.4.2.1; dG'0 -6.3 +/- 0.1 kcal/mol (eQuilibrator); MetaCyc 3.6.3.21-RXN, ABC-12-RXN; BiGG GLNabc, GLNabcpp; Rhea 29895, 29896, 29897, 29898; also called ATP phosphohydrolase (polar-amino-acid-importing); L-Glutamine-ABC transport; L-glutamine transport via ABC system; L-glutaminetransportviaABCsystem; obsolete duplicate of rxn05155, rxn11101
H2O [inside] + ATP [inside] + L-Glutamate [outside] => ADP [inside] + Phosphate [inside] + L-Glutamate [inside] + H+ [inside]
  ABC-13-RXN.cp, rxn08627; EC 3.6.3.21; dG'0 -6.3 +/- 0.1 kcal/mol (eQuilibrator); MetaCyc 3.6.3.21-RXN, ABC-13-RXN; BiGG GLUabc, GLUabcpp; Rhea 29035, 29036, 29037, 29038; also called ATP phosphohydrolase (polar-amino-acid-importing); L-Glutamate-ABC transport; L-glutamate transport via ABC system; glutamate ABC transporter permease protein; obsolete duplicate of rxn05146, rxn11235
H2O [inside] + ATP [inside] + L-Histidine [outside] => ADP [inside] + Phosphate [inside] + H+ [inside] + L-Histidine [inside]
  ABC-14-RXN.cp, rxn08718; EC 3.6.3.21; dG'0 -6.3 +/- 0.1 kcal/mol (eQuilibrator); MetaCyc 3.6.3.21-RXN, ABC-14-RXN; BiGG HISabc, HISabcpp; Rhea 29891, 29892, 29893, 29894; also called ATP phosphohydrolase (polar-amino-acid-importing); L-Histidine-ABC transport; L-histidine transport via ABC system; L-histidinetransportviaABCsystem; obsolete duplicate of rxn05164
H2O [inside] + ATP [inside] + L-Lysine [outside] => ADP [inside] + Phosphate [inside] + L-Lysine [inside] + H+ [inside]
  ABC-3-RXN.cp, rxn08853; EC 3.6.3.21; dG'0 -6.3 +/- 0.1 kcal/mol (eQuilibrator); MetaCyc 3.6.3.21-RXN, ABC-3-RXN; BiGG LYSabc, LYSabcpp; Rhea 29887, 29888, 29889, 29890; also called ATP phosphohydrolase (polar-amino-acid-importing); L-Lysine-ABC transport; L-lysine transport via ABC system; histidine permease; obsolete duplicate of rxn05151
H2O [inside] + ATP [inside] + Ornithine [outside] => ADP [inside] + Phosphate [inside] + Ornithine [inside] + H+ [inside]
  ornithine transport via ABC system (periplasm), rxn09046; EC 3.6.3.21; dG'0 -6.3 +/- 0.1 kcal/mol (eQuilibrator); MetaCyc ABC-37-RXN; BiGG ORNabc, ORNabcpp; Rhea 29883, 29884, 29885, 29886; also called ABC-37-RXN.cp; L-Ornithine-ABC transport; ornithine transport via ABC system; obsolete duplicate of rxn05156, rxn27636
H2O [inside] + ATP [inside] + L-Threonine [outside] => ADP [inside] + Phosphate [inside] + H+ [inside] + L-Threonine [inside]
  L-threonine transport via ABC system (periplasm), rxn09301; EC 3.6.3.21; dG'0 -6.3 +/- 0.1 kcal/mol (eQuilibrator); MetaCyc 3.6.3.21-RXN; BiGG THRabc, THRabcpp; also called ATP phosphohydrolase (polar-amino-acid-importing); L-Threonine-ABC transport; L-threonine transport via ABC system; histidine permease; obsolete duplicate of rxn05169